Reaction: S-adenosyl-L-methionine:norbaeocystin N-methyltransferase
KEGG reaction R11935

Equation
S-Adenosyl-L-methionine + Norbaeocystin <=> S-Adenosyl-L-homocysteine + Baeocystin

Compounds
S-Adenosyl-L-methionine (C00019, C15H22N6O5S)
S-Adenosyl-L-homocysteine (C00021, C14H20N6O5S)
Norbaeocystin (C21778, C10H13N2O4P)
Baeocystin (C21779, C11H15N2O4P)

Substrate-product pairs
Norbaeocystin / Baeocystin (RC00060)

Pathways
Indole alkaloid biosynthesis (map00901)
Metabolic pathways (map01100)
Biosynthesis of secondary metabolites (map01110)

Modules
Psilocybin biosynthesis, tryptophan => psilocybin (M00962)

Enzymes
psilocybin synthase (EC 2.1.1.345)

Orthologs
psilocybin synthase (PSIM, K22436)

Cross-references
RHEA: 55575
